RC3H1 (ring finger and CCCH-type domains 1)
Homo sapiens, UbiBrowser, known E3 ligase substrates

E3 family: RING

Substrates (1):
- ICOS (inducible T cell costimulator): Roquin normally limits Icos expression by promoting the degradation of Icos messenger RNA.A conserved segment in the unusually long ICOS 3' untranslated mRNA is essential for regulation by Roquin; PMID 18172933
